Organism: Homo sapiens

Regulation collected from pathway and interaction resources:
- ZHX1 (Zinc fingers and homeoboxes protein 1) inhibits [this gene product] [HINT, Lit-BM-17, SIGNOR; PMID 12659632, 35044719, 21988832, 17127430]
- ATM (Serine-protein kinase ATM) acts on [this gene product] [SPIKE; PMID 17525332]
- BMPR1A (Bone morphogenetic protein receptor type-1A) acts on [this gene product] [HPRD, Lit-BM-17, PhosphoPoint; PMID 9663660]
- EMSY (BRCA2-interacting transcriptional repressor EMSY) activates [this gene product] [HPRD, Lit-BM-17, SIGNOR; PMID 14651845]
- AR (Androgen receptor) regulates transcription of [this gene product] [HTRIdb; PMID 20610535]
- Binding partners, no direction known: DYNLL1 [HPRD, LMPID; PMID 11148209, 21533121]; ETS2 [HINT, HPRD, Lit-BM-17, SPIKE; PMID 12894593, 28119415, 16189514]; MGA [ELM, LMPID; PMID 11733528]; NCOR1 [HPRD, SPIKE; PMID 10734313, 16713569]; PDLIM7 [BioGRID, HINT, Lit-BM-17, SPIKE; PMID 19379743, 16382137, 20732415]; SMAD2 [HPRD, SPIKE; PMID 15231748]; TAB1 [InnateDB, Lit-BM-17; PMID 9663660]; TRAF6 [HINT, HPRD, InnateDB, SPIKE; PMID 16382137, 20138174]; [this gene product] [BioGRID, HINT, Lit-BM-17; PMID 26845565, 19766626]

Intercellular roles and location: intracellular, receptor

Target: ZMYND11
Identifier: Q15326
Protein name: Zinc finger MYND domain-containing protein 11